MNXR201570: reaction in the MetaNetX namespace

Reaction: PMF [side 1] + D-aspartate [side 1] + 3 Na(+) [side 1] + K(+) [side 2] = PMF [side 2] + D-aspartate [side 2] + 3 Na(+) [side 2] + K(+) [side 1]
Mass and charge balanced. Transport between compartments.
Compounds:
- PMF (MNXM01; mnx:PMF), H, charge 1, SMILES [H+]
- D-aspartate (MNXM1364496; chebi:29990), C4H6NO4, charge -1, SMILES [NH3+][C@H](CC(=O)[O-])C(=O)[O-]
- Na(+) (MNXM27; chebi:29101), Na, charge 1, SMILES [Na+]
- K(+) (MNXM95; chebi:29103), K, charge 1, SMILES [K+]

The same reaction in each source database:
- Rhea 71379: D-aspartate(out) + K(+)(in) + 3 Na(+)(out) + H(+)(out) = D-aspartate(in) + K(+)(out) + 3 Na(+)(in) + H(+)(in)
- VMH ASPDt6: h [extracellular] + 3 Sodium [extracellular] + D-aspartate [extracellular] + potassium [cytosol] => h [cytosol] + 3 Sodium [cytosol] + D-aspartate [cytosol] + potassium [extracellular]
